Type: synthetic organic

Targets:
- CoV Papain-like protease (inhibitor, binding; pKd 5.6; sars-cov-2; PMID 33979649)
- CoV Papain-like protease (inhibitor, inhibition; pIC50 6.4; sars-cov-2; PMID 33979649)

Ligand: compound 19 [PMID: 33979649]